EC 2.8.1.6: biotin synthase (BRENDA) (part 1 of 2)
KEGG pathways: Biotin metabolism
BRENDA pathways: biotin biosynthesis

Protein in Escherichia coli: K12, strain 600 [Shiuan 1988]; studied in [Flint 1997, Birch 1995, Sanyal 1994, Bui 1998, Sanyal 1996, Shaw 1998, Ugulava 2001a, Cosper 2003, Ugulava 2002, Birch 2000, Bui 2003, Cosper 2002b, Farh 2001, Hewitson 2000, Kiyasu 2002, McIver 2000, Ollagnier-de Choudens 2002, Ollagnier-de-Choudens 2002a, Ollagnier-de-Choudens 2002b, Ugulava 2003, Ugulava 2001b, Kiyasu 2000, Mihara 2002, Gibson 1999, Tse Sum Bui 2004]; studied in [Mader Cosper 2004, Jameson 2004, Choi-Rhee 2005, Tse Sum Bui 1999, Broach 2006, Tse Sum Bui 2006, Reyda 2008, Taylor 2008, Lotierzo 2009, Reyda 2009, Farrar 2009, Delli-Bovi 2010, Farrar 2010, Fugate 2012b, Bali 2020]; bioB (P12996) [Berkovitch 2004, Fuchs 2010, Fugate 2012a, Kamachi 2011, Tao 2018]; C41[DE3]pT7ec-bioB-1, which overexpresses Escherichia coli biotin synthase [Cosper 2002a]; recombinant enzyme [Lotierzo 2006]; host strain is blocked in the synthesis of pyridoxal (due to a null deletion/insertion mutation of pdxH which encodes pyridoxine 5-phosphate oxidase) [Abdel-Hamid 2007]
Reaction and mechanism in Escherichia coli: dethiobiotin + sulfur-(sulfur carrier) + 2 S-adenosyl-L-methionine + 2 reduced [2Fe-2S] ferredoxin = biotin + (sulfur carrier) + 2 L-methionine + 2 5'-deoxyadenosine + 2 oxidized [2Fe-2S] ferredoxin (radical chemistry is involved in the mechanism of biotin synthase) [Flint 1997]; dethiobiotin + sulfur-(sulfur carrier) + 2 S-adenosyl-L-methionine + 2 reduced [2Fe-2S] ferredoxin = biotin + (sulfur carrier) + 2 L-methionine + 2 5'-deoxyadenosine + 2 oxidized [2Fe-2S] ferredoxin (mechanism) [Bui 1998, Bui 2003, Cosper 2002b, Ugulava 2003, Taylor 2008]; dethiobiotin + sulfur-(sulfur carrier) + 2 S-adenosyl-L-methionine + 2 reduced [2Fe-2S] ferredoxin = biotin + (sulfur carrier) + 2 L-methionine + 2 5'-deoxyadenosine + 2 oxidized [2Fe-2S] ferredoxin (substrates are placed between the (4Fe-4S) cluster, essential for radical generation, and the (2Fe-2S) cluster) [Berkovitch 2004]; dethiobiotin + sulfur-(sulfur carrier) + 2 S-adenosyl-L-methionine + 2 reduced [2Fe-2S] ferredoxin = biotin + (sulfur carrier) + 2 L-methionine + 2 5'-deoxyadenosine + 2 oxidized [2Fe-2S] ferredoxin (reaction proceeds via intermediate involving the (2Fe-2S) cluster, with a rate-determining step following the formation of this intermediate) [Tse Sum Bui 2004]
Natural substrates and products in Escherichia coli: dethiobiotin + sulfur -> biotin (catalyzes the last step of the biosynthesis of biotin) [Flint 1997, Bui 1998, Sanyal 1996, Bui 2003, Cosper 2002a, Ollagnier-de-Choudens 2002a]; dethiobiotin + sulfur -> biotin (hypothesis: sulfur of biotin is derived from the [Fe-S] center of the enzyme) [Bui 1998]; dethiobiotin + sulfur -> biotin (biotin synthase is active for only one turnover, during which the [2Fe-2S]2+ cluster is destroyed, one sulfide from the cluster is incorporated as the biotin thiophane sulfur, while Fe2+ ions and the remaining S2- ion are released from the protein) [Reyda 2008]; dethiobiotin + sulfur + 2 S-adenosyl-L-methionine -> biotin + 2 L-methionine + 2 5'-deoxyadenosine (9-mercaptodethiobiotin is formed as a competent catalytic intermediate by Escherichia coli biotin synthase) [Taylor 2008]; dethiobiotin + sulfur + 2 S-adenosyl-L-methionine -> biotin + 2 L-methionine + 2 5'-deoxyadenosine (The biotin synthase (BioB) reaction does not require pyridoxal phosphate in vivo. Therefore, the biotin sulfur atom cannot be derived via an intrinsic pyridoxal phosphate-dependent BioB cysteine desulfurase activity) [Abdel-Hamid 2007]; dethiobiotin + sulfur + S-adenosyl-L-methionine -> biotin + L-methionine + 5'-deoxyadenosine [Lotierzo 2009, Reyda 2009, Farrar 2009, Fuchs 2010]
Substrates and products in Escherichia coli: dethiobiotin + sulfur -> biotin [Shiuan 1988, Flint 1997, Birch 1995, Sanyal 1994, Bui 1998, Sanyal 1996, Shaw 1998, Berkovitch 2004, Ugulava 2002, Birch 2000, Bui 2003, Farh 2001, Kiyasu 2002, McIver 2000, Ollagnier-de Choudens 2002, Ollagnier-de-Choudens 2002a, Ollagnier-de-Choudens 2002b, Ugulava 2003, Mihara 2002, Tse Sum Bui 2004]; cysteine and S-adenosylmethionine are no sulfur donors [Sanyal 1996]; dethiobiotin + sulfur -> biotin (insertion of a sulfur atom between the saturated C6 and C9 carbons of dethiobiotin) [Ugulava 2001a]; L-cysteine -> L-alanine + sulfide (enzyme displays cysteine desulfurase activity, providing it with the ability to mobilize sulfur from free cysteine) [Ollagnier-de-Choudens 2002b]; dethiobiotin + sulfur -> biotin (insertion of a sulfur atom between the inactive methyl and methylene carbon atoms adjacent to the imidazolinone ring) [Kiyasu 2000]; covalent alteration of enzyme during turnover suggesting a role of protein as a reagent, not a catalyst [Gibson 1999]; 9-mercaptodethiobiotin + S-adenosyl-L-methionine -> biotin + ? (presence of S-adenosyl-L-methionine is required) [Tse Sum Bui 2004]; reaction has a turnover of one. Enzyme has no cysteine desulfurase activity, the required sulfide has to be added as Na2S. The active enzyme cannot be fully restored after one turn [Tse Sum Bui 2004]; enzyme has very modest catalytic power. 20-60 molecules of biotin are formed per molecule of enzyme, which is easily degraded. Substantial unfolding of enzyme is required to allow rebuilding of the (2Fe-2S) cluster after each turnover. Such unfolding allows restoration of the cluster, but at the cost of exposure of the protein to proteolytic attack [Choi-Rhee 2005]; dethiobiotin + Na2S -> biotin [Tse Sum Bui 2006]; dethiobiotin + Na2Se -> selenobiotin (enzyme depleted of iron and sulfur and reconstituted with FeCl3 and Na2Se yielding an [2Fe-2Se]2+ cluster. Activity with Na2Se is lower than that of the as-isolated enzyme with Na2S) [Tse Sum Bui 2006]; enzyme depleted of iron and sulfur and reconstituted with FeCl3 and Na2Se to enable formation an [2Fe-2Se]2+ cluster. The [2Fe-2Se]2+ enzyme yields a mixture of biotin and selenobiotin in presence of Na2S [Tse Sum Bui 2006]; dethiobiotin + [S] + 2 S-adenosyl-L-methionine => biotin + 2 L-methionine + 2 5'-deoxyadenosine [Delli-Bovi 2010]; dethiobiotin + [S] + S-adenosyl-L-methionine -> biotin + L-methionine + 5'-deoxyadenosine [Farrar 2010]; 9-mercaptodethiobiotin + [S] + S-adenosyl-L-methionine -> biotin + ? [Fugate 2012a]
Substrates and products in Escherichia coli: dethiobiotin + [S] + S-adenosyl-L-methionine -> biotin + L-methionine + 5'-deoxyadenosine (dethiobiotin is 5-methyl-2-oxo-4-imidazolidinehexanoic acid) [Fugate 2012a]; 9-mercaptodethiobiotin + [S] + S-adenosyl-L-methionine => biotin + L-methionine + 5'-deoxyadenosine [Fugate 2012b]; dethiobiotin + [S] + S-adenosyl-L-methionine => 9-mercaptodethiobiotin + L-methionine + 5'-deoxyadenosine (9-mercaptodethiobiotin is generated as a ligand to the [2Fe-2S]2+ cluster during the reaction) [Fugate 2012b]; dethiobiotin + [S] + S-adenosyl-L-methionine => biotin + L-methionine + 5'-deoxyadenosine (overall reaction) [Fugate 2012b]; dethiobiotin + [S] + S-adenosyl-L-methionine => biotin + L-methionine + 5'-deoxyadenosine [Kamachi 2011]
Cofactors in Escherichia coli: Ferredoxin (required) [Birch 1995]; flavodoxin (required) [Birch 1995, Sanyal 1996, Ugulava 2001a]; thiamine diphosphate (required) [Birch 1995]; NADPH (enhances activity) [Sanyal 1996]; NADPH (omission results in a 100fold decrease in activity) [Ugulava 2001a]; NADPH [Kiyasu 2002]; not: pyridoxal 5-phosphate [Mader Cosper 2004]; iron-sulfur centre [Lotierzo 2009, Reyda 2009, Farrar 2009, Fuchs 2010]; S-adenosyl-L-methionine [Lotierzo 2009, Reyda 2009, Farrar 2009, Fuchs 2010]; Fe-S center (the enzyme contains one [4Fe-4S]2+ cluster and one air-stable [2Fe-2S]2+ cluster per monomer) [Fugate 2012a]; Fe-S center (the enzyme contains a [2Fe-2S]2+ cluster) [Fugate 2012b]; Fe-S center (the active site of the enzyme involves a [4Fe-4S] cluster) [Kamachi 2011]; [2Fe-2S]-center (a reaction intermediate includes Arg260 as a deprotonated guanidino group, coordinated to the ferrous iron of the auxiliary [2Fe-2S] cluster as a monodentate ligand. The 9-mercaptodethiobiotin C9 is covalently coordinated to the auxiliary [2Fe-2S] cluster, which maintains the geometric and electronic structure characteristics of a typical reduced [2Fe-2S]+ cluster, with most of the spin density localized on the cluster and only a small positive spin density residing on the 9-mercaptodethiobiotin ligand via through-bond (C9 and my-thiolate) spin delocalization. C6, the target of the second hydrogen-atom abstraction, is now located in close proximity to the newly acquired thiolate sulfur) [Tao 2018]
Metals and ions in Escherichia coli: Iron (presence of a [2Fe-2S] cluster) [Flint 1997, Bui 2003, Hewitson 2000]; Iron (the 104000 Da dimeric enzyme form contains a single [2Fe-2S] cluster per dimer) [Flint 1997, Sanyal 1994]; Iron (the 82000 Da dimeric enzyme form contains one [2Fe-2S]cluster per monomer) [Flint 1997, Sanyal 1994]; Fe2+ (required) [Birch 1995]; FeCl3 [Bui 1998, Ugulava 2001a]; Iron (the enzyme contains an iron-sulfur cluster) [Bui 1998, Kiyasu 2002, Ollagnier-de-Choudens 2002a, Kiyasu 2000]; Na2S [Bui 1998, Ugulava 2001a]; Iron (1 [2Fe-2S] and 1 [4Fe-4S] cluster per monomer are essential for optimal activity) [Ugulava 2001a]; Iron ([2Fe-2S] and [4Fe-4S] cluster) [Berkovitch 2004]; Iron [4Fe-4S] cluster [Cosper 2003]; Iron (1 [2Fe-2S] per monomer, but enzyme is more active when reconstituted with an additional [4Fe-4S] cluster) [Ugulava 2002]; Iron (in a partially purified fraction the presence of a S2- source and Fe2+ converts the predominant [2Fe-2S] into a 1:1 mixture of [2Fe-2S] and [4Fe-4S], reduced [4Fe-4S] is involved in mediating the cleavage of S-adenosylmethionine and reduced [2Fe-2S] is the sulfur source of biotin) [Bui 2003]; Iron ([Fe4-S4] cluster binds S-adenosylmethionine) [Cosper 2002b]; Fe2+ (enhances activity) [Kiyasu 2002]; S2- (enhances activity) [Kiyasu 2002]; Iron ([4Fe-4S] is involved in cleavage of S-adenosylmethionine) [Ollagnier-de Choudens 2002]; Iron (1 [2Fe-2S] cluster per monomer, but enzyme can be reconstituted to contain an additional [4Fe-4S] cluster, both clusters must be present for tight substrate binding) [Ugulava 2003]; FeCl3 (required for formation of mixed [Fe-S] cluster state) [Ugulava 2001b]; Iron (aerobically purified enzyme contains 1.2-1.5 [2Fe-2S] clusters per monomer. Upon reduction the [Fe2-S2] clusters are converted to [Fe4-S4] clusters. The dominant stable cluster state for the enzyme is a dimer containing 2 [Fe2-S2] clusters and 2 [Fe4-S4] clusters) [Ugulava 2001b]; Na2S (required for formation of mixed [Fe-S] cluster state) [Ugulava 2001b]; FeCl3 (sulfur of the iron-sulfur cluster is provided by cysteine desulfurase EC 2.8.1.7) [Kiyasu 2000, Mihara 2002]; FeCl3 (binds 1 [Fe4-S4] cluster per monomer) [Mihara 2002]; Iron (enzyme contains two distinct Fe-S cluster binding sites, one site accomodates a (2Fe-2S)2+ cluster with partial noncysteinyl ligation, the other site accomodates a (4Fe-4S)2+ cluster that binds S-adenosyl-L-methionine and undergoes O2-induced degradation) [Mader Cosper 2004]
Metals and ions in Escherichia coli: Iron (enzyme contains a (4FE-4S) cluster that is stable during the reaction and bound to S-adenosyl-L-methionine. Additionally, enzyme contains a (2Fe-2S) cluster. About 2/3 of the (2Fe-2S) clusters are degraded by the end of a turnover experiment, degradation is initiated by reduction of the cluster) [Jameson 2004]; Iron (in as-prepared sample, present as (2Fe-2s)2+ cluster with incomplete cysteinyl-S coordination, reversible conversion by dithionite yields (4Fe-4S)2+, Mossbauer studies) [Tse Sum Bui 1999]; Iron (the as-isolated form of enzyme contains an air-stable [2Fe-2S]2+ center. Enzyme can additionally accomodate an air-sensitive [4Fe-4S]2+ center which is generated by incubation under anaerobic conditions with Fe2+ and S2-. With respect to iron cluster content and characteristics, mutants N151A, H152A, N153A, D155A are similar to wild-type) [Lotierzo 2006]; Iron ([2Fe-2S]2+ cluster coordinated by C97, C128, C188 and R260. Wild-type enzyme contains 1.6 iron atoms per monomer) [Broach 2006]; Iron (the [2Fe-2S]2+ cluster is implicated in the sulfur insertion step) [Tse Sum Bui 2006]; Iron (BioB appears to be resistant to degradation and capable of multiple turnovers only under high-iron conditions that favor repair of the FeS clusters, a process most likely mediated by the Isc or Suf iron-sulfur cluster assembly systems.) [Reyda 2008]; Iron (loss of the FeS clusters results in decreased thermal stability and apparent localized unfolding of BioB, particularly in the regions around Arg168 and Arg245, but not global unfolding) [Reyda 2008]; Iron (the [2Fe-2S]2+ cluster is both the sulfur-donating substrate and the sulfur-oxidizing cofactor) [Reyda 2008]
Activators (+) in Escherichia coli: S-adenosyl-L-methionine (required) [Flint 1997, Birch 1995, Sanyal 1996, Ugulava 2001a, Kiyasu 2002]; amino acid (one of the amino acids: Asn, Asp, Gln or Ser) [Birch 1995]; L-cysteine (required as sulfur donor) [Birch 1995]; Pyridine nucleotide (required, NADPH being most effective) [Birch 1995]; thiamine diphosphate-dependent protein (required) [Birch 1995]; dithiothreitol (potential sulfur donor) [Sanyal 1996]; fructose 1,6-diphosphate [Sanyal 1996]; L-cysteine (required) [Sanyal 1996, Shaw 1998]; a labile low-molecular-weight product of the 7,8-diaminoperlargonic acid aminotransferase reaction stimulates by 3fold [Sanyal 1996]; asparagine (required) [Shaw 1998]; S-adenosyl-L-methionine (two molecules of S-adenosyl-L-methionine are used to synthesize one molecule of biotin, one from dethiobiotin to the intermediate, and a second from the intermediate to biotin) [Shaw 1998]; dithiothreitol [Ugulava 2001a]; flavodoxin reductase (omission results in a 100fold decrease in activity) [Ugulava 2001a]; S-adenosyl-L-methionine [Cosper 2003, Ugulava 2002, Ugulava 2003]; flavodoxin [Birch 2000]; flavodoxin reductase [Birch 2000]; MioC (essential, may function as an electron transport protein) [Birch 2000]; S-adenosyl-L-methionine (one molecule S-adenosyl-L-methionine is required to form one molecule of biotin) [Ollagnier-de-Choudens 2002a]; dithiothreitol (10fold stimulation of cysteine desulfurase activity of the enzyme at 20 mM) [Ollagnier-de-Choudens 2002b]; L-cysteine (increases biotin production) [Ollagnier-de-Choudens 2002b]; pyridoxal 5'-phosphate (required for cysteine desulfurase activity of the enzyme) [Ollagnier-de-Choudens 2002b]; dithiothreitol (required for formation of mixed [Fe-S] cluster state) [Ugulava 2001b]; NifS (a member of the Nif protein family stimulates biotin production) [Kiyasu 2000]; NifU (a member of the Nif protein family stimulates biotin production) [Kiyasu 2000]
Inhibitors (-) in Escherichia coli: 5'-deoxyadenosine (strong inhibitor, reversible, 90% inhibition upon addition of 1 equivalent of 5'-deoxyadenosine with regard to the enzyme) [Ollagnier-de-Choudens 2002a]; NaBH4 (decreases cysteine desulfurase and biotin synthase activity) [Ollagnier-de-Choudens 2002b]; not inhibitory: pyridoxal 5-phosphate, deoxyadenosine [Tse Sum Bui 2004]; 5'-deoxyadenosine (product inhibition. The combination of both products in equimolar concentrations results in more than simple additive inhibition, suggesting that they bind cooperatively to the enzyme.) [Farrar 2010]; L-methionine (product inhibition. The combination of both products in equimolar concentrations results in more than simple additive inhibition, suggesting that they bind cooperatively to the enzyme.) [Farrar 2010]; 5'-methylthioadenosine is not an inhibitor. Neither biotin nor iminobiotin is a significant inhibitor [Farrar 2010]; S-adenosyl-L-homocysteine (potent inhibitor) [Farrar 2010]; sinefungin [Farrar 2010]
Ki in Escherichia coli: 0.00065 mM for S-adenosyl-L-homocysteine (in 50 mM Tris-HCl, 100 mM KCl, and 5 mM dithiothreitol, pH 8.0, at 37°C) [Farrar 2010]; 0.075 mM for sinefungin (in 50 mM Tris-HCl, 100 mM KCl, and 5 mM dithiothreitol, pH 8.0, at 37°C) [Farrar 2010]
KM in Escherichia coli: 0.002 mM for dethiobiotin (pH 7.5) [Sanyal 1994]; 0.03 mM for L-cysteine (pH 8, 37°C) [Ollagnier-de-Choudens 2002b]; 0.002 mM for dethiobiotin [Taylor 2008]; 0.01 mM for S-adenosyl-L-methionine (in 50 mM Tris-HCl, 100 mM KCl, and 5 mM dithiothreitol, pH 8.0, at 37°C) [Farrar 2010]; 0.005 mM for dethiobiotin (pH and temperature not specified in the publication) [Fugate 2012a]; 0.2 mM for 9-Mercaptodethiobiotin (pH and temperature not specified in the publication) [Fugate 2012a]
kcat in Escherichia coli: 13.9 s-1 for dethiobiotin (pH 7.5, 37°C) [Farh 2001]; 0.0000142 s-1 for dethiobiotin (pH 7.5, 30°C, cell free extract) [Kiyasu 2002]; BioB is active for only one turnover, during which the [2Fe-2S]2+ cluster is destroyed, one sulfide from the cluster is incorporated as the biotin thiophane sulfur, while Fe2+ ions and the remaining S2- ion are released from the protein [Reyda 2008]
Function in Escherichia coli: physiological function (biotin synthase catalyses the final step in the biosynthesis of biotin) [Lotierzo 2009]; physiological function (biotin synthase catalyses the last step in the biosynthesis of biotin) [Reyda 2009]; physiological function (biotin synthase is an AdoMet radical enzyme that catalyses the final step in the biosynthesis of biotin) [Farrar 2009]; physiological function (overexpression of biotin synthase is required for efficient generation of sulfur-35 labeled biotin in Escherichia coli. Coexpression of both BioB and the biotin ligase, BirA, is required for efficient biotinylation of biotin carboxy carrier protein-79) [Delli-Bovi 2010]; metabolism (biotin synthase catalyzes the final step in the biosynthesis of biotin) [Kamachi 2011]; physiological function (a semistable intermediate in the formation of the first C-S bond is 9-mercaptodethiobiotin linked to a paramagnetic [2Fe-2S] cluster through one of its bridging sulfides. C6, the target of the second hydrogen-atom abstraction, is now in close proximity to the nascent thioether sulfur and is ideally positioned for the second C-S bond forming event) [Tao 2018]; malfunction (single mutations in the global regulator IscR can substantially improve cellular tolerance to BioB overexpression, increasing Escherichia coli dethiobiotin-to-biotin biocatalysis by more than 2.2fold. In the overexpression strains, FeS-cluster depletion is the main reason for toxicity. IscR mutations significantly affect cell viability and improve cell factories for de novo biosynthesis of thiamine by 1.3fold and lipoic acid by 1.8fold) [Bali 2020]
Variants in Escherichia coli: C128A (reduced enzyme activity) [Cosper 2002b]; C188A (reduced enzyme activity) [Cosper 2002b]; C276A (normal enzyme activity) [Cosper 2002b]; C288A (normal enzyme activity) [Cosper 2002b]; C53A (no enzyme activity) [Cosper 2002b, Ollagnier-de Choudens 2002]; C57A (no enzyme activity) [Cosper 2002b, Ollagnier-de Choudens 2002]; C60A (no enzyme activity) [Cosper 2002b, Ollagnier-de Choudens 2002]; C97A (no enzyme activity) [Cosper 2002b, Ollagnier-de Choudens 2002]; C53A (inactive, but still exhibits UV-visible spectrum of a [Fe2-S2] cluster similar to that of the wild-type enzyme) [Hewitson 2000]; C57A (inactive, but still exhibits UV-visible spectrum of a [Fe2-S2] cluster similar to that of the wild-type enzyme) [Hewitson 2000]; C60A (inactive, but still exhibits UV-visible spectrum of a [Fe2-S2] cluster similar to that of the wild-type enzyme) [Hewitson 2000]; C188S (enzyme is insoluble) [McIver 2000]; C288T (normal enzyme activity) [McIver 2000]; C53S (no enzyme activity, spectrum shows no peak indicative of the presence of an [Fe-S] cluster) [McIver 2000]; C57S (no enzyme activity, spectrum shows no peak indicative of the presence of an [Fe-S] cluster) [McIver 2000]; C60S (no enzyme activity, spectrum shows no peak indicative of the presence of an [Fe-S] cluster) [McIver 2000]; C128A (no enzyme activity) [Ollagnier-de Choudens 2002]; C188A (no enzyme activity) [Ollagnier-de Choudens 2002]; C128A (reduced cysteine desulfurase activity) [Ollagnier-de-Choudens 2002b]; C188A (cysteine desulfurase activity is reduced to 70% of the wild-type activity) [Ollagnier-de-Choudens 2002b]; C97A (reduced cysteine desulfurase activity) [Ollagnier-de-Choudens 2002b]; D155A (no enzymic activity, mutant is unable to cleave S-adenosyl-l-methionine and to produce the deoxyadenosyl radical) [Lotierzo 2006]; H152A (about 10% of turnover rate of wild-type. Ratio of 5-deoxyadenosine to biotin is about twice as high as in wild-type) [Lotierzo 2006]; N151A (no enzymic activity, mutant is unable to cleave S-adenosyl-l-methionine and to produce the deoxyadenosyl radical) [Lotierzo 2006]; N153A (no enzymic activity, mutant is unable to cleave S-adenosyl-l-methionine and to produce the deoxyadenosyl radical) [Lotierzo 2006]; R260A (contains 1.8 iron atoms per monomer, slightly less active than wild-type) [Broach 2006]; R260C (contains 2.0 iron atoms per monomer, slightly more active than wild-type) [Broach 2006]; R260H (contains 1.3 iron atoms per monomer, slightly less active than wild-type) [Broach 2006]
Variants in Escherichia coli: R260M (contains 1.1 iron atoms per monomer, about 30% of wild-type activity) [Broach 2006]; N153S (inactive for biotin production, enzyme can bind AdoMet and DTB and can convert DTB to 9-mercaptodethiobiotin, the majority of 9- mercaptodethiobiotin is released into the buffer and not bound to the enzyme, suggesting that dissociation of 9- mercaptodethiobiotin is faster than the second half reaction for biotin formation) [Taylor 2008]; D155A (mutation in the conserved YNHNLD sequence) [Lotierzo 2009]; H152A (mutation in the conserved YNHNLD sequence) [Lotierzo 2009]; N151A (mutation in the conserved YNHNLD sequence) [Lotierzo 2009]; N153A (mutation in the conserved YNHNLD sequence) [Lotierzo 2009]; D155A (mutation in the highly conserved sequence motif, YNHNLD, in which Asn153 und Asp155 form hydrogen bonds with the ribose hydroxyl groups of AdoMet) [Farrar 2009]; D155E (mutation in the highly conserved sequence motif, YNHNLD, in which Asn153 und Asp155 form hydrogen bonds with the ribose hydroxyl groups of AdoMet) [Farrar 2009]; D155N (mutation in the highly conserved sequence motif, YNHNLD, in which Asn153 und Asp155 form hydrogen bonds with the ribose hydroxyl groups of AdoMet) [Farrar 2009]; D155S (mutation in the highly conserved sequence motif, YNHNLD, in which Asn153 und Asp155 form hydrogen bonds with the ribose hydroxyl groups of AdoMet) [Farrar 2009]; N153A (mutation in the highly conserved sequence motif, YNHNLD, in which Asn153 und Asp155 form hydrogen bonds with the ribose hydroxyl groups of AdoMet) [Farrar 2009]; N153D (mutation in the highly conserved sequence motif, YNHNLD, in which Asn153 und Asp155 form hydrogen bonds with the ribose hydroxyl groups of AdoMet) [Farrar 2009]; N153Q (mutation in the highly conserved sequence motif, YNHNLD, in which Asn153 und Asp155 form hydrogen bonds with the ribose hydroxyl groups of AdoMet) [Farrar 2009]; N153S (mutation in the highly conserved sequence motif, YNHNLD, in which Asn153 und Asp155 form hydrogen bonds with the ribose hydroxyl groups of AdoMet) [Farrar 2009]
Subunits in Escherichia coli: dimer (2 * 39000, 82000 MW form and 104000 MW form, SDS-PAGE) [Flint 1997, Sanyal 1994]; dimer (2 * 38700, calculation from nucleotide sequence) [Sanyal 1994]; dimer (2 * 38400) [Ugulava 2001a]; dimer (enzyme exists in 2 forms: a dimer and a monomer) [Farh 2001]; monomer (enzyme exists in 2 forms: a dimer and a monomer) [Farh 2001]; dimer [Kiyasu 2002, Ugulava 2003, Farrar 2010]; dimer (homodimer) [Mihara 2002]; dimer (2Fe-BioB, 92800, 86% dimer, equilibrium analytical ultracentrifugation) [Reyda 2008]; 2Fe-BioB, 188200, 14% tetramer, equilibrium analytical ultracentrifugation, tetrameric BioB is less active than dimeric enzyme, and it is assumed that the more abundant and active dimer reflects the native quaternary structure [Reyda 2008]; homodimer [Reyda 2009]; homodimer (2 * 38600, calculated from amino acid sequence) [Fugate 2012a]
Molecular weight in Escherichia coli: 39000 Da (2 * 39000, 82000 MW form and 104000 MW form, SDS-PAGE) [Flint 1997, Sanyal 1994]; 82000 Da (at least 3 forms of the enzyme: 82000 Da, 104000 Da, 160000 Da) [Flint 1997]; 104000 Da (at least 3 forms of the enzyme: 82000 Da, 104000 Da, 160000 Da) [Flint 1997]; 160000 Da (at least 3 forms of the enzyme: 82000 Da, 104000 Da, 160000 Da) [Flint 1997]; 38700 Da (2 * 38700, calculation from nucleotide sequence) [Sanyal 1994]; 82000 Da (gel electrophoresis) [Sanyal 1994]; 38400 Da (2 * 38400) [Ugulava 2001a]; 38650-39670 Da (wild-type and mutant enzymes, electrospray mass spectrometry) [McIver 2000]; 76000 Da (dimeric form) [Mihara 2002]; 45000 Da (His6-BioB, determined by SDS-PAGE and Western blot analysis) [Reyda 2009]; 82630 Da (homodimer, theoretical) [Reyda 2009]; 90680 Da (homodimer, determined by analytical ultracentrifugation) [Reyda 2009]; 165300 Da (homotetramer, theoretical) [Reyda 2009]; 173900 Da (homotetramer, determined by analytical ultracentrifugation, non-physiological form) [Reyda 2009]; 38600 Da (2 * 38600, calculated from amino acid sequence) [Fugate 2012a]
pH optimum in Escherichia coli: 8-8.5 [Shaw 1998]; 8 (activity assay) [Farrar 2009]
Temperature optimum in Escherichia coli: 37 °C (activity assay) [Farrar 2009]
Thermal stability in Escherichia coli: The loss of each FeS cluster results in a corresponding moderate decrease in the thermal stability, loss of the [4Fe-4S]2+ cluster and the bound substrates results in a 7°C decrease in stability [Reyda 2008]
Stability in Escherichia coli: loss of the [2Fe-2S]2+ cluster from BioB does not result in global unfolding of the polypeptide chain at 20°C and does not result in significant destabilization of the dimer interface [Reyda 2008]

References:
[Shiuan 1988] Shiuan, D.; Campbell, A. Transcriptional regulation and gene arrangement of Escherichia coli, Citrobacter freundii and Salmonella typhimurium biotin operons (1988), Gene, 67, 203-211.
[Flint 1997] Flint, D.H.; Allen, R.M. Purification and characterization of biotin synthases (1997), Methods Enzymol., 279, 349-356.
[Birch 1995] Birch, O.M.; Fuhrmann, M.; Shaw, N.M. Biotin synthase from Escherichia coli, an investigation of the low molecular weight and protein components required for activity in vitro (1995), J. Biol. Chem., 270, 19158-19165.
[Sanyal 1994] Sanyal, I.; Cohen, G.; Flint, D.H. Biotin synthase: purification, characterization as a [2Fe-2S]cluster protein, and in vitro activity of the Escherichia coli bioB gene product (1994), Biochemistry, 33, 3625-3631.
[Bui 1998] Bui, B.T.S.; Florentin, D.; Fournier, F.; Ploux, O.; Mejean, A.; Marquet, A. Biotin synthase mechanism: on the origin of sulfur (1998), FEBS Lett., 440, 226-230.
[Sanyal 1996] Sanyal, I.; Gibson, K.J.; Flint, D.H. Escherichia coli biotin synthase: an investigation into the factors required for its activity and its sulfur donor (1996), Arch. Biochem. Biophys., 326, 48-56.
[Shaw 1998] Shaw, N.M.; Birch, O.M.; Tinschert, A.; Venetz, V.; Dietrich, R.; Savoy, L.A. Biotin synthase from Escherichia coli: isolation of an enzyme-generated intermediate and stoichiometry of S-adenosylmethionine use (1998), Biochem. J., 330, 1079-1085.
[Ugulava 2001a] Ugulava, N.B.; Sacanell, C.J.; Jarrett, J.T. Spectroscopic changes during a single turnover of biotin synthase: Destruction of a [2Fe-2S] cluster accompanies sulfur insertion (2001), Biochemistry, 40, 8352-8358.
[Berkovitch 2004] Berkovitch, F.; Nicolet, Y.; Wan, J.T.; Jarrett, J.T.; Drennan, C.L. Crystal structure of biotin synthase, an S-adenosylmethionine-dependent radical enzyme (2004), Science, 303, 76-79.
[Cosper 2003] Cosper, M.M.; Cosper, N.J.; Hong, W.; Shokes, J.E.; Broderick, W.E.; Broderick, J.B.; Johnson, M.K.; Scott, R.A. Structural studies of the interaction of S-adenosylmethionine with the [4Fe-4S] clusters in biotin synthase and pyruvate formate-lyase activating enzyme (2003), Protein Sci., 12, 1573-1577.
[Ugulava 2002] Ugulava, N.B.; Surerus, K.K.; Jarrett, J.T. Evidence from Mossbauer spectroscopy for distinct [2Fe-2S]2+ and [4Fe-4S]2+ cluster binding sites in biotin synthase from Escherichia coli (2002), J. Am. Chem. Soc., 124, 9050-9051.
[Birch 2000] Birch, O.M.; Hewitson, K.S.; Fuhrmann, M.; Burgdorf, K.; Baldwin, J.E.; Roach, P.L.; Shaw, N.M. MioC is an FMN-binding protein that is essential for Escherichia coli biotin synthase activity in vitro (2000), J. Biol. Chem., 275, 32277-32280.
[Bui 2003] Bui, B.T.S.; Benda, R.; Schuenemann, V.; Florentin, D.; Trautwein, A.X.; Marquet, A. Fate of the (2Fe-2S)2+ cluster of Escherichia coli biotin synthase during reaction: A Moessbauer characterization (2003), Biochemistry, 42, 8791-8798.
[Cosper 2002a] Cosper, M.M.; Jameson, G.N.; Eidsness, M.K.; Huynh, B.H.; Johnson, M.K. Recombinant Escherichia coli biotin synthase is a [2Fe-2S](2+) protein in whole cells (2002), FEBS Lett., 529, 332-336.
[Cosper 2002b] Cosper, M.M.; Jameson, G.N.L.; Davydov, R.; Eidsness, M.K.; Hoffman, B.M.; Huynh, B.H.; Johnson, M.K. The [4Fe-4S]2+ cluster in reconstituted biotin synthase binds S-adenosyl-L-methionine (2002), J. Am. Chem. Soc., 124, 14006-14007.
[Farh 2001] Farh, L.; Hwang, S.Y.; Steinrauf, L.; Chiang, H.J.; Shiuan, D. Structure-function studies of Escherichia coli biotin synthase via a chemical modification and site-directed mutagenesis approach (2001), J. Biochem., 130, 627-635.
[Hewitson 2000] Hewitson, K.S.; Baldwin, J.E.; Shaw, N.M.; Roach, P.L. Mutagenesis of the proposed iron-sulfur cluster binding ligands in Escherichia coli biotin synthase (2000), FEBS Lett., 466, 372-376.
[Kiyasu 2002] Kiyasu, T.; Asakura, A.; Nagahashi, Y.; Hoshino, T. Biotin synthase of Bacillus subtilis shows less reactivity than that of Escherichia coli in in vitro reaction systems (2002), Arch. Microbiol., 179, 26-32.
[McIver 2000] McIver, L.; Baxter, R.L.; Campopiano, D.J. Identification of the [Fe-S] cluster-binding residues of Escherichia coli biotin synthase (2000), J. Biol. Chem., 275, 13888-13894.
[Ollagnier-de Choudens 2002] Ollagnier-de Choudens, S.; Sanakis, Y.; Hewitson, K.S.; Roach, P.; Munck, E.; Fontecave, M. Reductive cleavage of S-adenosylmethionine by biotin synthase from Escherichia coli (2002), J. Biol. Chem., 277, 13449-13454.
[Ollagnier-de-Choudens 2002a] Ollagnier-de-Choudens, S.; Mulliez, E.; Fontecave, M. The PLP-dependent biotin synthase from Escherichia coli: mechanistic studies (2002), FEBS Lett., 532, 465-468.
[Ollagnier-de-Choudens 2002b] Ollagnier-de-Choudens, S.; Mulliez, E.; Hewitson, K.S.; Fontecave, M. Biotin synthase is a pyridoxal phosphate-dependent cysteine desulfurase (2002), Biochemistry, 41, 9145-9152.
[Ugulava 2003] Ugulava, N.B.; Frederick, K.K.; Jarrett, J.T. Control of adenosylmethionine-dependent radical generation in biotin synthase: A kinetic and thermodynamic analysis of substrate binding to active and inactive forms of BioB (2003), Biochemistry, 42, 2708-2719.
[Ugulava 2001b] Ugulava, N.B.; Gibney, B.R.; Jarrett, J.T. Biotin synthase contains two distinct iron-sulfur cluster binding sites: Chemical and spectroelectrochemical analysis of iron-sulfur cluster interconversions (2001), Biochemistry, 40, 8343-8351.
[Kiyasu 2000] Kiyasu, T.; Asakura, A.; Nagahashi, Y.; Hoshino, T. Contribution of cysteine desulfurase (NifS protein) to the biotin synthase reaction of Escherichia coli (2000), J. Bacteriol., 182, 2879-2885.
[Mihara 2002] Mihara, H.; Esaki, N. Bacterial cysteine desulfurases: their function and mechanisms (2002), Appl. Microbiol. Biotechnol., 60, 12-23.
[Gibson 1999] Gibson, K.J.; Pelletier, D.A.; Turner, I.M., Sr. Transfer of sulfur to biotin from biotin synthase (BioB protein) (1999), Biochem. Biophys. Res. Commun., 254, 632-635.
[Tse Sum Bui 2004] Tse Sum Bui, B.; Lotierzo, M.; Escalettes, F.; Florentin, D.; Marquet, A. Further investigation on the turnover of Escherichia coli biotin synthase with dethiobiotin and 9-mercaptodethiobiotin as substrates (2004), Biochemistry, 43, 16432-16441.
[Mader Cosper 2004] Mader Cosper, M.; Jameson, G.N.L.; Hernandez, H.L.; Krebs, C.; Huynh, B.H.; Johnson, M.K. Characterization of the cofactor composition of Escherichia coli biotin synthase (2004), Biochemistry, 43, 2007-2021.
[Jameson 2004] Jameson, G.N.; Cosper, M.M.; Hernandez, H.L.; Johnson, M.K.; Huynh, B.H. Role of the [2Fe-2S] cluster in recombinant Escherichia coli biotin synthase (2004), Biochemistry, 43, 2022-2031.
[Choi-Rhee 2005] Choi-Rhee, E.; Cronan, J.E. Biotin synthase is catalytic in vivo, but catalysis engenders destruction of the protein (2005), Chem. Biol., 12, 461-468.
[Tse Sum Bui 1999] Tse Sum Bui, B.; Florentin, D.; Marquet, A.; Benda, R.; Trautwein, A.X. Mossbauer studies of Escherichia coli biotin synthase: evidence for reversible interconversion between [2Fe-2S]2+ and [4Fe-4S]2+ clusters (1999), FEBS Lett., 459, 411-414.
[Lotierzo 2006] Lotierzo, M.; Raux, E.; Tse Sum Bui, B.; Goasdoue, N.; Libot, F.; Florentin, D.; Warren, M.J.; Marquet, A. Biotin synthase mechanism: mutagenesis of the YNHNLD conserved motif (2006), Biochemistry, 45, 12274-12281.
[Broach 2006] Broach, R.B.; Jarrett, J.T. Role of the [2Fe-2S]2+ cluster in biotin synthase: mutagenesis of the atypical metal ligand arginine 260 (2006), Biochemistry, 45, 14166-14174.
[Tse Sum Bui 2006] Tse Sum Bui, B.; Mattioli, T.A.; Florentin, D.; Bolbach, G.; Marquet, A. Escherichia coli biotin synthase produces selenobiotin. Further evidence of the involvement of the [2Fe-2S]2+ cluster in the sulfur insertion step (2006), Biochemistry, 45, 3824-3834.
[Reyda 2008] Reyda, M.R.; Dippold, R.; Dotson, M.E.; Jarrett, J.T. Loss of iron-sulfur clusters from biotin synthase as a result of catalysis promotes unfolding and degradation (2008), Arch. Biochem. Biophys., 471, 32-41.
[Taylor 2008] Taylor, A.M.; Farrar, C.E.; Jarrett, J.T. 9-Mercaptodethiobiotin is formed as a competent catalytic intermediate by Escherichia coli biotin synthase (2008), Biochemistry, 47, 9309-9317.
[Abdel-Hamid 2007] Abdel-Hamid, A.M.; Cronan, J.E. In vivo resolution of conflicting in vitro results: Synthesis of biotin from dethiobiotin does not require pyridoxal phosphate (2007), Chem. Biol., 14, 1215-1220.
[Lotierzo 2009] Lotierzo, M.; Bui, B.T.; Leech, H.K.; Warren, M.J.; Marquet, A.; Rigby, S.E. Iron-sulfur cluster dynamics in biotin synthase: a new [2Fe-2S](1+) cluster (2009), Biochem. Biophys. Res. Commun., 381, 487-490.
[Reyda 2009] Reyda, M.R.; Fugate, C.J.; Jarrett, J.T. A complex between biotin synthase and the iron-sulfur cluster assembly chaperone HscA that enhances in vivo cluster assembly (2009), Biochemistry, 48, 10782-10792.
[Farrar 2009] Farrar, C.; Jarrett, J. Protein residues that control the reaction trajectory in S-adenosylmethionine radical enzymes: Mutagenesis of asparagine 153 and aspartate 155 in Escherichia coli biotin synthase (2009), Biochemistry, 48, 2448-2458.
[Fuchs 2010] Fuchs, M.G.; Meyer, F.; Ryde, U. A combined computational and experimental investigation of the [2Fe-2S] cluster in biotin synthase (2010), J. Biol. Inorg. Chem., 15, 203-212.
[Delli-Bovi 2010] Delli-Bovi, T.; Spalding, M.; Prigge, S. Overexpression of biotin synthase and biotin ligase is required for efficient generation of sulfur-35 labeled biotin in E. coli (2010), BMC Biotechnol., 10, 73.
[Farrar 2010] Farrar, C.E.; Siu, K.K.; Howell, P.L.; Jarrett, J.T. Biotin synthase exhibits burst kinetics and multiple turnovers in the absence of inhibition by products and product-related biomolecules (2010), Biochemistry, 49, 9985-9996.
[Fugate 2012a] Fugate, C.J.; Jarrett, J.T. Biotin synthase: insights into radical-mediated carbon-sulfur bond formation (2012), Biochim. Biophys. Acta, 1824, 1213-1222.
[Fugate 2012b] Fugate, C.J.; Stich, T.A.; Kim, E.G.; Myers, W.K.; Britt, R.D.; Jarrett, J.T. 9-Mercaptodethiobiotin is generated as a ligand to the [2Fe-2S]+ cluster during the reaction catalyzed by biotin synthase from Escherichia coli (2012), J. Am. Chem. Soc., 134, 9042-9045.
[Kamachi 2011] Kamachi, T.; Kouno, T.; Doitomi, K.; Yoshizawa, K. Generation of adenosyl radical from S-adenosylmethionine (SAM) in biotin synthase (2011), J. Inorg. Biochem., 105, 850-857.
[Tao 2018] Tao, L.; Stich, T.A.; Fugate, C.J.; Jarrett, J.T.; Britt, R.D. EPR-derived structure of a paramagnetic intermediate generated by biotin synthase BioB (2018), J. Am. Chem. Soc., 140, 12947-12963 .
[Bali 2020] Bali, A.P.; Lennox-Hvenekilde, D.; Myling-Petersen, N.; Buerger, J.; Salomonsen, B.; Gronenberg, L.S.; Sommer, M.O.A.; Genee, H.J. Improved biotin, thiamine, and lipoic acid biosynthesis by engineering the global regulator IscR (2020), Metab. Eng., 60, 97-109 .